MNXR167673: reaction in the MetaNetX namespace

Reaction: (2E,18Z,21Z,24Z,27Z,30Z,33Z)-hexatriacontaheptaenoyl-CoA + H(+) + NADPH = (18Z,21Z,24Z,27Z,30Z,33Z)-hexatriacontahexaenoyl-CoA + NADP(+)
Mass and charge balanced.
Compounds:
- (2E,18Z,21Z,24Z,27Z,30Z,33Z)-hexatriacontaheptaenoyl-CoA (MNXM145979; chebi:76514), C57H88N7O17P3S, charge -4, SMILES CC/C=C\C/C=C\C/C=C\C/C=C\C/C=C\C/C=C\CCCCCCCCCCCCCC/C=C/C(=O)SCCNC(=O)CCNC(=O)[C@H](O)C(C)(C)COP(=O)([O-])OP(=O)([O-])OC[C@H]1O[C@@H](N2C=NC3=C2N=CN=C3N)[C@H](O)[C@@H]1OP(=O)([O-])[O-]
- H(+) (MNXM1; mnx:PROTON), H, charge 1, SMILES [H+]
- NADPH (MNXM738702; chebi:57783), C21H26N7O17P3, charge -4, SMILES NC(=O)C1=CN([C@@H]2O[C@H](COP(=O)([O-])OP(=O)([O-])OC[C@H]3O[C@@H](N4C=NC5=C4N=CN=C5N)[C@H](OP(=O)([O-])[O-])[C@@H]3O)[C@@H](O)[C@H]2O)C=CC1
- (18Z,21Z,24Z,27Z,30Z,33Z)-hexatriacontahexaenoyl-CoA (MNXM146664; chebi:76515), C57H90N7O17P3S, charge -4, SMILES CC/C=C\C/C=C\C/C=C\C/C=C\C/C=C\C/C=C\CCCCCCCCCCCCCCCCC(=O)SCCNC(=O)CCNC(=O)[C@H](O)C(C)(C)COP(=O)([O-])OP(=O)([O-])OC[C@H]1O[C@@H](N2C=NC3=C2N=CN=C3N)[C@H](O)[C@@H]1OP(=O)([O-])[O-]
- NADP(+) (MNXM5; chebi:58349), C21H25N7O17P3, charge -3, SMILES NC(=O)C1=CC=C[N+]([C@@H]2O[C@H](COP(=O)([O-])OP(=O)([O-])OC[C@H]3O[C@@H](N4C=NC5=C4N=CN=C5N)[C@H](OP(=O)([O-])[O-])[C@@H]3O)[C@@H](O)[C@H]2O)=C1

The same reaction in each source database:
- Rhea 39643: (2E,18Z,21Z,24Z,27Z,30Z,33Z)-hexatriacontaheptaenoyl-CoA + NADPH + H(+) = (18Z,21Z,24Z,27Z,30Z,33Z)-hexatriacontahexaenoyl-CoA + NADP(+)
